MNXR174829: ATP phosphohydrolase (disaccharide-importing)

Reaction: D-cellotetraose (MNXM1371942) [side 1] + H(+) (MNXM1) [side 1] + ADP (MNXM40333) [side 1] + phosphate (MNXM9) [side 1] = D-cellotetraose (MNXM1371942) [side 2] + ATP (MNXM3) [side 1] + H2O (WATER) [side 1]
Mass and charge balanced. Transport between compartments.
EC numbers: 3.6.3.18 (Transferred entry: 7.5.2.2)

The same reaction in each source database:
- ModelSEED rxn18509 (ATP phosphohydrolase (disaccharide-importing); 3.6.3.18-RXN.ce.metaexp.CPD-13205_CPD-13205; oligosaccharide-transporting ATPase): H2O [inside] + ATP [inside] + Cellotetraose [outside] = ADP [inside] + Phosphate [inside] + H+ [inside] + Cellotetraose [inside]
